Nurturing the genome
Nurturing the genome. Ignacio Gonzalez-Suarez, et al. Nucleus. 2010 Mar-Apr;1(2):129-135. PMC3030686, F1

Loss of A-type lamins induces genomic instabilitySummary of the recently identified alterations in telomere biology and in the DNA damage response pathway upon loss of A-type lamins in mouse cells., Lmna−/− fibroblasts exhibit alterations in the structure of telomere chromatin Specifically, a decrease in H4K20me3 and TERRAs levels was observed. The decrease in H4K20me3 is consistent with destabilization of Rb family members in these cells. In addition, loss of A-type lamins leads to alterations in the nuclear distribution of telomeres as determined by 3D FISH, and in telomere metabolism. Telomere shortening—as shown by TRF and Q-FISH assays—and telomere dysfunction—increased number of chromosomes that feature undetectable telomere tracks—were observed. Furthermore, Lmna−/− fibroblasts feature aneuploidy, chromosome and chromatid breaks, and basal γH2AX foci indicative of unrepaired DNA damage. Loss of A-type lamins also hinders the processing of dysfunctional telomeres by NHEJ. The concomitant destabilization of 53BP1 protein could be in part responsible for the increased genomic instability and the defects in NHEJ upon loss of A-type lamins. Collectively, these data indicate that A-type lamins function in the maintenance of genome stability.
